Organism: Sus scrofa
Source: PhosphoSitePlus regulatory sites

Modified sites with a known effect (1):
- S59 phosphorylation: PSFLRAPsWIDTGLS | function: intracellular localization | PMID 15878345

Protein: CRYAB (crystallin alpha B)
Protein type: Chaperone; Heat shock protein
UniProt: Q7M2W6
